Inflammation Stages in the Acute Lung Injury in Mice
Gene Expression Profiles Characterize Inflammation Stages in the Acute Lung Injury in Mice. Isabelle Lesur, et al. PLoS One. 2010;5(7):e11485. PMC2900209, F6

The 3 major groupings of mitogen-activated protein kinase (MAPkinase) pathways are activated rapidly after OA injection. Genes belonging to the extracellular signal-related kinases (ERK) (blue), the Jun amino-terminal kinases (pink) and the p38 proteins (green) are up-regulated early after OA injection. These genes are represented in bold.

Text mining of the figure suggests these Homo sapiens genes: MKNK1, MAP2K1, MAP2K2, FGF1, FGFR1, GRB2, MKNK2, RAF1, CREB1, RASA2, DUSP1, CRTAP, PAK1, MAP3K2, MAP3K3, PAK2, MAP2K4, JUN, MAP4K1, MAP2K7, MAP2K3, MAP2K6, AHSA1, TRAF2, DDIT3, TNF, TRAF6, NFKB1
